Variant: PIK3CA amplification
KEGG variant 5290v2, Homo sapiens
Type: Gain of function
Gene: PIK3CA  phosphatidylinositol-4,5-bisphosphate 3-kinase catalytic subunit alpha

Variations
amplification

Networks
PI3K signaling (cancer) (nt06214)
Breast cancer (nt06270)
PI3K signaling (nt06530)

Diseases
Breast cancer (H00031)

References
Mukohara T. PI3K mutations in breast cancer: prognostic and therapeutic implications. Breast Cancer (Dove Med Press) 7:111-23 (2015) PMID:26028978
